ranirestat
Homo sapiens, Comparative Toxicogenomics Database, MeSH C115070

Interactions in context:
- ranirestat inhibits the reaction [[AKR1C3 protein results in increased metabolism of Idarubicin] which results in increased abundance of idarubicinol] (PMID 38175295)
- ranirestat inhibits the reaction [SORD protein mutant form results in increased abundance of Sorbitol] (PMID 32367058)
- UGT1A1 protein results in increased glucuronidation of ranirestat (PMID 15013842)
- UGT1A1 protein results in increased glycosylation of ranirestat (PMID 15013842)
- UGT1A3 protein results in increased glucuronidation of ranirestat (PMID 15013842)
- UGT1A3 protein results in increased glycosylation of ranirestat (PMID 15013842)
- UGT1A4 protein results in increased glucuronidation of ranirestat (PMID 15013842)
- UGT1A4 protein results in increased glycosylation of ranirestat (PMID 15013842)
- UGT1A9 protein results in increased glucuronidation of ranirestat (PMID 15013842)
- UGT2B15 protein results in increased glycosylation of ranirestat (PMID 15013842)
- UGT2B4 protein results in increased glycosylation of ranirestat (PMID 15013842)
- UGT2B7 protein results in increased glycosylation of ranirestat (PMID 15013842)

Effects on cell and tissue processes:
- ranirestat results in decreased cellular response to xenobiotic stimulus, in Hep G2 Cells (PMID 38175295)
- [ranirestat results in decreased cellular response to xenobiotic stimulus] inhibits the reaction [Idarubicin results in increased abundance of idarubicinol], in Hep G2 Cells (PMID 38175295)
- [ranirestat results in decreased cellular response to xenobiotic stimulus] which results in decreased metabolism of Idarubicin, in Hep G2 Cells (PMID 38175295)
- [[ranirestat results in decreased cellular response to xenobiotic stimulus] which results in decreased metabolism of Idarubicin] which results in decreased abundance of idarubicinol, in Hep G2 Cells (PMID 38175295)
- ranirestat affects sorbitol metabolic process, in Fibroblasts (PMID 32367058)
